Urea degradation in Burkholderia ambifaria (strain ATCC BAA-244 / DSM 16087 / CCUG 44356 / LMG 19182 / AMMD) (Burkholderia cepacia (strain AMMD))

Class: Nitrogen metabolism

Sub-pathway: CO(2) and NH(3) from urea (urease route)
Step 1 of 1: Urease subunit gamma, gene ureA (Bamb_0781), UniProt Q0BHN3, EC 3.5.1.5
  urea + 2 H2O + H(+) = hydrogencarbonate + 2 NH4(+) [RHEA:20557]
  Location: Cytoplasm
  Evidence for the pathway: by sequence model
Step 1 of 1: Urease subunit beta, gene ureB (Bamb_0780), UniProt Q0BHN4, EC 3.5.1.5
  urea + 2 H2O + H(+) = hydrogencarbonate + 2 NH4(+) [RHEA:20557]
  Location: Cytoplasm
  Evidence for the pathway: by sequence model
Step 1 of 1: Urease subunit alpha, gene ureC (Bamb_0779), UniProt Q0BHN5, EC 3.5.1.5
  urea + 2 H2O + H(+) = hydrogencarbonate + 2 NH4(+) [RHEA:20557]
  Cofactors: Ni cation
  Location: Cytoplasm
  Evidence for the pathway: by sequence model
